Insulin receptor signaling ( Insulin receptor signaling )
Source: INOH, through Pathway Commons. Organism: Homo sapiens.
These relations were computed from reaction records, so a cited paper may support only one of the underlying steps. Where INOH names a whole class, such as kinases, every member is listed, tested or not.

Binary relations derived from the pathway's reactions:
- GTP affects ARAF [PMID 7758431, 11399424, 12461567, 15220003, 15221855, 15541651 and 5 more]; BRAF [PMID 1386920, 7758431, 8073291, 8601312, 9560161, 10976102 and 27 more]; RAF1 [PMID 1386920, 1639773, 1708096, 1990291, 1996324, 7758431 and 48 more].
- sirolimus affects FKBP1A [PMID 18651095]; MTOR [PMID 11602639, 15050414, 15782132, 15806154, 16283513, 17510244 and 62 more].
- HRAS changes the state of ARAF [PMID 7758431, 11399424, 12461567, 15220003, 15221855, 15541651 and 5 more]; BRAF [PMID 1386920, 7758431, 8073291, 8601312, 9560161, 11278445 and 39 more]; RAF1 [PMID 1386920, 1639773, 1708096, 1990291, 1996324, 7758431 and 49 more].
- INSR changes the state of IRS1 [PMID 7935386, 8530377, 11259577, 11897402, 15734146, 16307172 and 8 more]; IRS2 [PMID 11897402, 15734146, 16307172, 16458527, 16814735, 17097148 and 2 more]; SHC1 [PMID 8702728, 11075717, 11377828].
- Each of KRAS, NRAS changes the state of ARAF [PMID 7758431, 11399424, 12461567, 15220003, 15221855, 15541651 and 5 more]; BRAF [PMID 1386920, 7758431, 8073291, 8601312, 9560161, 11278445 and 39 more]; RAF1 [PMID 1386920, 1639773, 1708096, 1990291, 1996324, 7758431 and 45 more].
- SOS1 changes the state of HRAS [PMID 1371879, 1377053, 1379346, 1460037, 1532814, 1549362 and 261 more]; KRAS [PMID 1371879, 1377053, 1460037, 1532814, 1569084, 1604323 and 153 more]; NRAS [PMID 1371879, 1377053, 1460037, 1532814, 1569084, 1604323 and 150 more].
- SOS2 changes the state of HRAS [PMID 7513258, 7629138, 7731718, 8387483, 8479541, 8490966 and 25 more]; KRAS, NRAS [PMID 10446041, 11399424, 12461567, 15082862, 15110798, 15179030 and 10 more].
- INSR controls phosphorylation of IRS1 [PMID 7935386, 8530377, 11259577, 11897402, 15734146, 16307172 and 7 more]; IRS2, IRS4 [PMID 11897402, 15734146, 16307172, 16458527, 17097148, 17374994 and 1 more]; SHC1, SHC2, SHC3 [PMID 11377828].
- Found in complexes with one another: GRB2, INSR, IRS1, SOS1 [PMID 8112292, 9489702, 9716598, 11071869, 11377828, 11604231 and 10 more].
- Found in complexes with one another: INSR, IRS2, PIK3CA, PIK3R1 [PMID 10372961, 10508235, 11114738, 11604231, 11897402, 13678960 and 11 more].
- Found in complexes with one another: INSR, IRS4, PIK3CB, PIK3R2 [PMID 10372961, 10508235, 11897402, 14681455, 15996891, 16307172 and 7 more].
- Found in complexes with one another: GRB2, INSR, SHC1, SOS2 [PMID 7556090, 8112292, 9716598, 11377828, 15220003, 15689573 and 5 more].
- Found in complexes with one another: INSR, IRS1, PIK3CD, PIK3R1 [PMID 10372961, 10508235, 11114738, 11604231, 11897402, 13678960 and 8 more].
- Found in complexes with one another: GRB2, INSR, SHC2, SOS1 [PMID 11377828, 16621671, 16916571].
- Found in complexes with one another: GRB2, INSR, SHC3, SOS1 [PMID 11377828, 16621671, 16916571].
- Found in complexes with one another: INS, INSR [PMID 16307172, 17988211].
- Found in complexes with one another: ARAF, HRAS, SFN [PMID 17097148].
- Found in complexes with one another: ARAF, KRAS, YWHAB [PMID 17097148].
- Found in complexes with one another: ARAF, NRAS, YWHAE [PMID 17097148].
- Found in complexes with one another: ARAF, HRAS, YWHAG [PMID 17097148].
- Found in complexes with one another: ARAF, HRAS, YWHAH [PMID 17097148].
- Found in complexes with one another: ARAF, HRAS, YWHAQ [PMID 17097148].
- Found in complexes with one another: ARAF, HRAS, YWHAZ [PMID 17097148].
- Found in complexes with one another: BRAF, HRAS, SFN [PMID 17097148].
- Found in complexes with one another: BRAF, KRAS, YWHAB [PMID 17097148].
- Found in complexes with one another: BRAF, NRAS, YWHAE [PMID 17097148, 17979178].
- Found in complexes with one another: BRAF, KRAS, YWHAG [PMID 17097148].
- Found in complexes with one another: BRAF, KRAS, YWHAH [PMID 17097148].
- Found in complexes with one another: BRAF, KRAS, YWHAQ [PMID 17097148].
- Found in complexes with one another: BRAF, KRAS, YWHAZ [PMID 17097148, 18332145].
- Found in complexes with one another: HRAS, RAF1, YWHAB [PMID 9253109, 16364920, 17097148, 28177880].
- Found in complexes with one another: HRAS, RAF1, YWHAE [PMID 17097148, 17979178].
- Found in complexes with one another: KRAS, RAF1, SFN [PMID 9253109, 17097148].
- Found in complexes with one another: KRAS, YWHAE [PMID 17097148].
- Found in complexes with one another: NRAS, RAF1, SFN [PMID 9253109, 17097148].
- Found in complexes with one another: NRAS, YWHAB [PMID 17097148].
- Found in complexes with one another: NRAS, RAF1, YWHAG [PMID 17097148].
- Found in complexes with one another: NRAS, RAF1, YWHAH [PMID 17097148].
- Found in complexes with one another: NRAS, RAF1, YWHAQ [PMID 17097148].
- Found in complexes with one another: NRAS, RAF1, YWHAZ [PMID 17097148, 18332145].
- Found in complexes with one another: GRB2, IRS2, SOS1 [PMID 16998536].
- Found in complexes with one another: GRB2, IRS4, SOS1 [PMID 16998536].
- Found in complexes with one another: IRS1, PIK3CA, PIK3R2 [PMID 10372961, 10508235, 11897402, 14681455, 15996891, 16307172 and 5 more].
- Found in complexes with one another: IRS1, PIK3CB, PIK3R1 [PMID 10372961, 10508235, 11114738, 11897402, 13678960, 14681455 and 8 more].
- Found in complexes with one another: IRS1, SOS2 [PMID 16621671, 16998536].
- Found in complexes with one another: IRS2, PIK3CB, PIK3R2 [PMID 11897402, 17097148].
- Found in complexes with one another: IRS2, PIK3CD, PIK3R2 [PMID 9113989, 10372961, 10508235, 11897402, 14681455, 15996891 and 5 more].
- Found in complexes with one another: IRS2, SOS2 [PMID 16998536].
- Found in complexes with one another: IRS4, PIK3CA, PIK3R1 [PMID 11897402, 17097148].
- Found in complexes with one another: IRS4, PIK3CD [PMID 11897402, 17097148].
- Found in complexes with one another: IRS4, SOS2 [PMID 16998536].
- Found in complexes with one another: SHC1, SOS1 [PMID 11377828, 16621671].
- Found in complexes with one another: SHC2, SOS2 [PMID 11377828, 16621671].
- Found in complexes with one another: SHC3, SOS2 [PMID 11377828, 16621671].
- Found in complexes with one another: EIF4E, EIF4EBP1 [PMID 17097148].
- Found in complexes with one another: FKBP1A, MTOR [PMID 18651095].

Genes (33): ARAF, BRAF, EIF4E, EIF4EBP1, FKBP1A, GRB2, HRAS, INS, INSR, IRS1, IRS2, IRS4, KRAS, MTOR, NRAS, PIK3CA, PIK3CB, PIK3CD, PIK3R1, PIK3R2, RAF1, SFN, SHC1, SHC2, SHC3, SOS1, SOS2, YWHAB, YWHAE, YWHAG, YWHAH, YWHAQ, YWHAZ
Small molecules (2): GTP; sirolimus